F igure  1.—
Roles of RAD6 Epistasis Group Members in Spontaneous Polζ-Dependent Translesion Synthesis in Saccharomyces cerevisiae. Brenda K. Minesinger, et al. Genetics. 2005 Apr;169(4):1939-1955. PMC1449579, F1

Current model for lesion bypass promoted by the RAD6 epistasis group in response to spontaneous damage. Spontaneous damage is indicated as an X. The model predicts two Polζ-dependent error-prone arms: one controlled by the Rad6-Rad18 complex and the other controlled by a homodimer of Rad5. The error-free pathway is composed of proteins involved in both error-prone arms, as well as proteins involved in DNA replication. See text for details; adapted from .

Possible Homo sapiens genes, matched automatically to the figure's text: SRS2, RAD18, PCNA
